Pathway figure: LncRNAs involved in regulating the RIG-I signaling pathway
Paper: The lncRNAs involved in regulating the RIG-I signaling pathway. Jing Liu, et al. Front Cell Infect Microbiol. 2022;12:1041682. PMC9682092, F2
Candidate Homo sapiens genes, from OCR of the figure and alias matching: RDUR, SFPQ, TW, DDX60, TRIM25, MAVS, IRF3, IRF7, GSTM1, AFAP1-AS1, TYK2, IRF9, NRAV, BISPR, IFNAR1, EGOT, NRIR, IFNAR2, MAK, JAK1, STAT1, STAT2
Candidate Mus musculus genes, from OCR of the figure and alias matching: Sfpq, Ddx60, Trim25, Mavs, tk, tb, Irf3, Irf7, Gstm1, Od, Ifna, Tyk2, Irf9, Ifnar1, Ifnar2, Mak, Jak1, Stat1, Stat2

Caption: LncRNAs regulate RIG-I signaling pathway in viral infection. Lnc-Lsm3b inhibits the activation of RIG-I Lnc-Lsm3b inhibits the activation of RIG-I and affects ATPase. LncRNA GASS positively regulate RIG-I. LncRNA NEAT1 positively regulates the expression of RIG-I and DDX60. LncNSPL inhibits TRIM25-mediated RIG-I ubiquitination. Lnc-Lsm3b and lncRNA AVAN promote TRIM25-mediated polyubiquitination of RIG-I Lnczc3h7a binds to both TRIM25 and the RIG-I to facilitate TRIM25-mediated K63-linked ubiquitination of RIG-I. LncRNA MARL controls theexpression of MAVS by miR-122. LncRNA RDUR reduce the phosphorylation level of both p65 and Ikb. LncRNA TCONS-00058367 reduces the phosphorylation level of transcription factor p65. LncRNA-GM induces TBK-1 phosphorylation. Lnc-ATV antagonizes virus-stimulated phosphorylations of TBK1 and IRF3. LncRNA RDUR, lncLrrc55-As, and lncRNAMaIL1 induce IRF3phosphorylation. LncRNA AFAP1-AS1 induces IRF7 phosphorylation. LncRNA AVAN positicely regulates the transcription of FOXO3a in the nucleus. LncRNA ISR and lnc-MxA are both ISGs. Lnc-MxA regulates RIG-I signaling pathway positively. LncRNA ISR negatively regulate IFNs-activated signaling, but it is unknown whether IRF3 and IRF7 are involved in the regulation of the expression. LncRNA-155, lnc-ISG15, lnc-ISG20 and lncBST2/BISPR activate ISGs transcription. Lnc-ATV, lncRNA-IFI6, NRAV, and lncRNA CMPK2/NRIR/EGOT suppress innate antiviral response by negatively regulating ISGs, but whether lncRHOXF1 directly regulates ISGs expression is unknown. LncRNA in blue represents positive regulators; lncRNA in red negative regulators for RIG-I signaling pathway.
